CACNG8
Organism: Homo sapiens
Identifier: Q8WXS5
Protein name: Voltage-dependent calcium channel gamma-8 subunit

Regulation collected from pathway and interaction resources:
Signalling regulators without a cited paper, each activates CACNG8: CNR1 [Wang]
Signalling regulators without a cited paper, each inhibits CACNG8: STX1A [Wang]

Intercellular roles and location: cell surface, intracellular, ion channel, plasma membrane, transmembrane, transporter